MNXR96607: CEPTC 18 2 18 2

Reaction: CDP-choline + Dag hs 18 2 18 2 = CMP + Pchol hs 18 2 18 2
Not balanced or not checked.
Compounds:
- CDP-choline (MNXM1103046; chebi:58779), C14H25N4O11P2, charge -1, SMILES C[N+](C)(C)CCOP(=O)([O-])OP(=O)([O-])OC[C@H]1O[C@@H](N2C=CC(N)=NC2=O)[C@H](O)[C@@H]1O
- Dag hs 18 2 18 2 (MNXM146139; biggM:dag_hs_18_2_18_2)
- CMP (MNXM1103302; chebi:60377), C9H12N3O8P, charge -2, SMILES NC1=NC(=O)N([C@@H]2O[C@H](COP(=O)([O-])[O-])[C@@H](O)[C@H]2O)C=C1
- Pchol hs 18 2 18 2 (MNXM147585; biggM:pchol_hs_18_2_18_2)

The same reaction in each source database:
- BiGG CEPTC_18_2_18_2 (CEPTC 18 2 18 2): CMP C9H12N3O8P + H+ + Pchol hs 18 2 18 2[c] = CDPcholine C14H25N4O11P2 + Dag hs 18 2 18 2[c]
